OptFlux repository model iCAC490: Alanine and aspartate metabolism
Organism: Clostridium acetobutylicum ATCC 824
14 reactions and 14 genes.

1. Pyruvate:carbon-dioxide ligase (ADP-forming) (R00344), EC 6.4.1.1
   ATP + Pyruvate + HCO3- => ADP + Orthophosphate + Oxaloacetate + 0.62 H+  (cytoplasm)
   Genes: CAC2660

2. L-Aspartate:2-oxoglutarate aminotransferase (R00355), EC 2.6.1.1
   2-Oxoglutarate + L-Aspartate <=> L-Glutamate + Oxaloacetate + 0.01 H+  (cytoplasm)
   Genes: CAC1001|CAC1819|CAC2832

3. beta-alanine:2-oxoglutarate aminotransferase (R00908), EC 2.6.1.19, 2.6.1.55
   2-Oxoglutarate + beta-Alanine <=> L-Glutamate + 1.42 H+ + 3-Oxopropanoate  (cytoplasm)
   Genes: CAC0368|CAC1427

4. malonyl-CoA:anthocyanidin-3-O-beta-D-glucoside (R07255)
   H+ + 3-Oxopropanoate => CO2 + Acetaldehyde  (cytoplasm)
   Genes: Unassigned

5. alanine racemase (R00401), EC 5.1.1.1
   L-Alanine <=> D-Alanine  (cytoplasm)
   Genes: CAC0492|CAC3331

6. L-Asparagine amidohydrolase (R00485), EC 3.5.1.1, 3.5.1.38
   H2O + L-Asparagine => NH3 + L-Aspartate  (cytoplasm)
   Genes: CAC1714

7. L-aspartate 1-carboxy-lyase (beta-alanine-forming) (R00489), EC 4.1.1.11, 4.1.1.15
   L-Aspartate + 2.41 H+ => CO2 + beta-Alanine  (cytoplasm)
   Genes: CAC2916

8. L-Aspartate ammonia-lyase (R00490), EC 3.5.1.38, 4.3.1.1
   L-Aspartate + 0.98 H+ => NH3 + Fumarate  (cytoplasm)
   Genes: CAC0274|CAC1652

9. N6-(1,2-dicarboxyethyl)AMP AMP-lyase (fumarate-forming) (R01083), EC 4.3.2.2
   N6-(1,2-Dicarboxyethyl)-AMP <=> AMP + 0.01 H+ + Fumarate  (cytoplasm)
   Genes: CAC1821

10. 2-(Nomega-L-arginino)succinate arginine-lyase (fumarate-forming) (R01086), EC 4.3.2.1
   2.97 H+ + N-(L-Arginino)succinate <=> L-Arginine + Fumarate  (cytoplasm)
   Genes: CAC0974

11. L-aspartate:L-glutamine amido-ligase (AMP-forming) (R00578), EC 6.3.5.4
   H2O + ATP + L-Aspartate + L-Glutamine => Diphosphate + AMP + L-Glutamate + 1.23 H+ + L-Asparagine  (cytoplasm)
   Genes: CAC2243

12. IMP:L-aspartate ligase (GDP-forming) (R01135), EC 6.3.4.4
   GTP + L-Aspartate + IMP => Orthophosphate + GDP + 0.51 H+ + N6-(1,2-Dicarboxyethyl)-AMP  (cytoplasm)
   Genes: CAC3593

13. carbamoyl-phosphate:L-aspartate carbamoyltransferase (R01397), EC 2.1.3.2
   L-Aspartate + 0.36 H+ + Carbamoyl phosphate <=> Orthophosphate + N-Carbamoyl-L-aspartate  (cytoplasm)
   Genes: CAC2653|CAC2654

14. L-Citrulline:L-aspartate ligase (AMP-forming) (R01954), EC 6.3.4.5
   ATP + L-Aspartate + L-Citrulline <=> Diphosphate + AMP + 1.21 H+ + N-(L-Arginino)succinate  (cytoplasm)
   Genes: CAC0973

Genes: CAC2660, CAC1001|CAC1819|CAC2832, CAC0492|CAC3331, CAC1714, CAC2916, CAC0274|CAC1652, CAC2243, CAC0368|CAC1427, CAC1821, CAC0974, CAC3593, CAC2653|CAC2654, CAC0973, Unassigned